Left side:
- 1,2-di-(9Z-octadecenoyl)-glycerol [1,2-dioleoylglycerol]: CHEBI:52323; formula C39H72O5, charge 0; SMILES CCCCCCCC/C=C\CCCCCCCC(=O)OCC(CO)OC(=O)CCCCCCC/C=C\CCCCCCCC
- H2O [water]: CHEBI:15377; formula H2O, charge 0; SMILES O
Right side:
- 1-(9Z-octadecenoyl)-glycerol [1-oleoylglycerol]: CHEBI:75342; formula C21H40O4, charge 0; SMILES CCCCCCCC/C=C\CCCCCCCC(=O)OCC(O)CO
- (9Z)-octadecenoate [oleate]: CHEBI:30823; formula C18H33O2, charge -1; SMILES CCCCCCCC/C=C\CCCCCCCC(=O)[O-]
- H(+) [hydron]: CHEBI:15378; formula H, charge 1; SMILES [H+]
Reaction SMILES (left to right): CCCCCCCC/C=C\CCCCCCCC(=O)OCC(CO)OC(=O)CCCCCCC/C=C\CCCCCCCC.[H]O[H]>>CCCCCCCC/C=C\CCCCCCCC(=O)OCC(O)CO.CCCCCCCC/C=C\CCCCCCCC(=O)[O-].[H+]
Status: approved, chemically balanced.

Enzymes curated in Swiss-Prot (5 proteins, 5 organisms):
- Homo sapiens (Human): LIPA, Lysosomal acid lipase/cholesteryl ester hydrolase (P38571; physiological direction left-to-right; experimental; PMID:7204383)
- Oryctolagus cuniculus (Rabbit): PLB1, Phospholipase B1, membrane-associated (Q05017; physiological direction left-to-right; experimental; PMID:8509424)
- Macaca fascicularis (Crab-eating macaque) (Cynomolgus monkey): LIPA, Lysosomal acid lipase/cholesteryl ester hydrolase (Q4R4S5; physiological direction left-to-right; by similarity)
- Mus musculus (Mouse): Lipa, Lysosomal acid lipase/cholesteryl ester hydrolase (Q9Z0M5; physiological direction left-to-right; by similarity)
- Rattus norvegicus (Rat): Lipa, Lysosomal acid lipase/cholesteryl ester hydrolase (Q64194; physiological direction left-to-right; by similarity)

Literature: PMID:7204383, PMID:8509424

These participants make up RHEA:40967: 1,2-di-(9Z-octadecenoyl)-glycerol + H2O = 1-(9Z-octadecenoyl)-glycerol + (9Z)-octadecenoate + H(+)
Gene Ontology function: GO:0120516 diacylglycerol lipase activity
Specific form of: 1,2-di-(9Z-octadecenoyl)-glycerol + H2O = (9Z-octadecenoyl)-glycerol + (9Z)-octadecenoate + H(+) (RHEA:38455); a 1,2-diacylglycerol + H2O = a 1-acylglycerol + a fatty acid + H(+) (RHEA:44712)
